Triosephosphate isomerase (gene TPIA, UniProt A7I1G2, HMDBP13060); also called TIM, TPI, Triose-phosphate isomerase

Organism: Campylobacter hominis ATCC BAA-381
EC: 5.3.1.1
Specific function: Involved in the gluconeogenesis. Catalyzes stereospecifically the conversion of dihydroxyacetone phosphate (DHAP) to D-glyceraldehyde-3-phosphate (G3P).
Domains: TIM (PF00121)

Reactions:
Glyceraldehyde 3-phosphate = Dihydroxyacetone phosphate (experimental data; R01015)

Pathways:
Biosynthesis of amino acids (map01230); Biosynthesis of secondary metabolites (map01110); Carbon metabolism (map01200); Fructose and mannose metabolism (map00051); gluconeogenesis; glycolysis; Glycolysis / Gluconeogenesis (map00010); Microbial metabolism in diverse environments (map01120)

Gene Ontology:
Biological process: gluconeogenesis; glycolysis
Cellular component: cytoplasm
Molecular function: triose-phosphate isomerase activity